Butanol producing metabolic pathway in C
Rebalancing Redox to Improve Biobutanol Production by Clostridium tyrobutyricum. Chao Ma, et al. Bioengineering (Basel). 2016 Mar;3(1):2. PMC5597160, F1

Butanol producing metabolic pathway in C. tyrobutyricum. The wild-type CTC produces butyrate and acetate; mutant CTC-adhE2 produces butanol and ethanol via carbon rebalance by overexpressing the adhE2 gene []; and mutant CTC-fdh-adhE2 constructed in this study shows improved butanol production via redox rebalance by overexpressing the fdh gene.
